Curated chemical-gene interactions, Comparative Toxicogenomics Database (part 19 of 28)
Organism: Homo sapiens

- [the compound Chloride results in increased abundance of the compound] which results in increased expression of RPL9 mRNA (PMID 35301059)
- [the compound Chloride results in increased abundance of the compound] which results in increased expression of RPL9P7 mRNA (PMID 35301059)
- 2-bromopalmitate inhibits the reaction [[the compound Chloride results in increased abundance of the compound] which results in increased palmitoylation of RPLP0 protein] (PMID 38195004)
- [the compound Chloride results in increased abundance of the compound] which results in increased expression of RPLP0 protein (PMID 33040242)
- [the compound Chloride results in increased abundance of the compound] which results in increased palmitoylation of RPLP0 protein (PMID 38195004)
- 2-bromopalmitate inhibits the reaction [[the compound Chloride results in increased abundance of the compound] which results in increased palmitoylation of RPN1 protein] (PMID 38195004)
- [the compound Chloride results in increased abundance of the compound] which results in increased palmitoylation of RPN1 protein (PMID 38195004)
- [the compound Chloride results in increased abundance of the compound] which results in increased expression of RPP14 mRNA (PMID 35301059)
- [the compound Chloride results in increased abundance of the compound] which results in increased expression of RPRD1B mRNA (PMID 35301059)
- [the compound Chloride results in increased abundance of the compound] which results in decreased expression of RPRD2 mRNA (PMID 35301059)
- 2-bromopalmitate inhibits the reaction [[the compound Chloride results in increased abundance of the compound] which results in increased palmitoylation of RPS13 protein] (PMID 38195004)
- [the compound Chloride results in increased abundance of the compound] which results in increased expression of RPS13 mRNA (PMID 35301059)
- [the compound Chloride results in increased abundance of the compound] which results in increased palmitoylation of RPS13 protein (PMID 38195004)
- 2-bromopalmitate inhibits the reaction [[the compound Chloride results in increased abundance of the compound] which results in increased palmitoylation of RPS27L protein] (PMID 38195004)
- [the compound Chloride results in increased abundance of the compound] which results in increased expression of RPS27L mRNA (PMID 35301059)
- [the compound Chloride results in increased abundance of the compound] which results in increased palmitoylation of RPS27L protein (PMID 38195004)
- [the compound Chloride results in increased abundance of the compound] which results in increased expression of RPS3A mRNA (PMID 35301059)
- 2-bromopalmitate inhibits the reaction [[the compound Chloride results in increased abundance of the compound] which results in increased palmitoylation of RPS5 protein] (PMID 38195004)
- [the compound Chloride results in increased abundance of the compound] which results in increased palmitoylation of RPS5 protein (PMID 38195004)
- [the compound Chloride results in increased abundance of the compound] which results in increased expression of RPS6 mRNA (PMID 35301059)
- [the compound Chloride results in increased abundance of the compound] which results in increased expression of RPS6KA2 mRNA (PMID 35301059)
- 2-bromopalmitate inhibits the reaction [[the compound Chloride results in increased abundance of the compound] which results in increased palmitoylation of RPS7 protein] (PMID 38195004)
- [the compound Chloride results in increased abundance of the compound] which results in increased palmitoylation of RPS7 protein (PMID 38195004)
- [the compound Chloride results in increased abundance of the compound] which results in increased expression of RPS9 mRNA (PMID 35301059)
- 2-bromopalmitate inhibits the reaction [[the compound Chloride results in increased abundance of the compound] which results in increased palmitoylation of RPSA protein] (PMID 38195004)
- [the compound Chloride results in increased abundance of the compound] which results in decreased expression of RPSA protein (PMID 33040242)
- [the compound Chloride results in increased abundance of the compound] which results in increased expression of RPSA mRNA (PMID 35301059)
- [the compound Chloride results in increased abundance of the compound] which results in increased palmitoylation of RPSA protein (PMID 38195004)
- [the compound Chloride results in increased abundance of the compound] which results in increased expression of RPSA2 mRNA (PMID 35301059)
- [the compound Chloride results in increased abundance of the compound] which results in increased expression of RPUSD4 mRNA (PMID 35301059)
- [the compound Chloride results in increased abundance of the compound] which results in increased expression of RRAD mRNA (PMID 31738976)
- [the compound Chloride results in increased abundance of the compound] which results in increased expression of RRAGB mRNA (PMID 35301059)
- 2-bromopalmitate inhibits the reaction [[the compound Chloride results in increased abundance of the compound] which results in increased palmitoylation of RRM1 protein] (PMID 38195004)
- [the compound Chloride results in increased abundance of the compound] which results in increased palmitoylation of RRM1 protein (PMID 38195004)
- [the compound Chloride results in increased abundance of the compound] which results in increased expression of RRM2B mRNA (PMID 35301059)
- [the compound Chloride results in increased abundance of the compound] which results in increased expression of RRN3 mRNA (PMID 35301059)
- [the compound Chloride results in increased abundance of the compound] which results in decreased expression of RSPO1 mRNA (PMID 35301059)
- [the compound Chloride results in increased abundance of the compound] which results in increased expression of RSRP1 mRNA (PMID 35301059)
- [the compound Chloride results in increased abundance of the compound] which results in increased expression of RTCB mRNA (PMID 35301059)
- [the compound Chloride results in increased abundance of the compound] which results in decreased expression of RTL8B mRNA (PMID 35301059)
- [the compound Chloride results in increased abundance of the compound] which results in decreased expression of RTP3 mRNA (PMID 35301059)
- [the compound Chloride results in increased abundance of the compound] which results in increased expression of RTTN mRNA (PMID 35301059)
- [the compound Chloride results in increased abundance of the compound] which results in decreased expression of RUBCN mRNA (PMID 35301059)
- [the compound Chloride results in increased abundance of the compound] which results in decreased expression of RUFY2 mRNA (PMID 35301059)
- [the compound Chloride results in increased abundance of the compound] which results in decreased expression of RUNX1 mRNA (PMID 35301059)
- [the compound Chloride results in increased abundance of the compound] which results in decreased expression of RUNX1T1 mRNA (PMID 35301059)
- [the compound Chloride results in increased abundance of the compound] which results in decreased expression of RUNX2 mRNA (PMID 32522577, 35301059)
- [the compound Chloride results in increased abundance of the compound] which results in decreased expression of RUNX2 protein (PMID 32522577, 36453845)
- [the compound Chloride results in increased abundance of the compound] which results in increased expression of RUVBL2 protein (PMID 33040242)
- [the compound Chloride results in increased abundance of the compound] which results in increased expression of S100A11 protein (PMID 33040242)
- [the compound Chloride results in increased abundance of the compound] which results in decreased expression of S100A14 mRNA (PMID 35301059)
- 2-bromopalmitate inhibits the reaction [[the compound Chloride results in increased abundance of the compound] which results in increased palmitoylation of S100A16 protein] (PMID 38195004)
- [the compound Chloride results in increased abundance of the compound] which results in increased palmitoylation of S100A16 protein (PMID 38195004)
- [the compound Chloride results in increased abundance of the compound] which results in increased expression of S100A2 mRNA (PMID 31738976)
- S100A7 protein binds to the compound (PMID 23896426)
- [the compound Chloride results in increased abundance of the compound] which results in increased expression of S100A7A mRNA (PMID 35301059)
- [the compound Chloride results in increased abundance of the compound] which results in increased expression of S100A9 mRNA (PMID 29741670)
- [the compound Chloride results in increased abundance of the compound] which results in increased expression of SACS mRNA (PMID 35301059)
- the compound inhibits the reaction [Fulvestrant results in increased expression of SAFB mRNA] (PMID 31646340)
- Fulvestrant inhibits the reaction [the compound results in increased expression of SAFB mRNA] (PMID 31646340)
- [the compound Chloride results in increased abundance of the compound] which results in decreased expression of SAG mRNA (PMID 35301059)
- [the compound Chloride results in increased abundance of the compound] which results in decreased expression of SAMD1 mRNA (PMID 35301059)
- [the compound Chloride results in increased abundance of the compound] which results in increased expression of SAMD8 mRNA (PMID 35301059)
- 2-bromopalmitate inhibits the reaction [[the compound Chloride results in increased abundance of the compound] which results in increased palmitoylation of SAMD9 protein] (PMID 38195004)
- [the compound Chloride results in increased abundance of the compound] which results in increased palmitoylation of SAMD9 protein (PMID 38195004)
- [the compound Chloride results in increased abundance of the compound] which results in increased expression of SAMTOR mRNA (PMID 35301059)
- [the compound Chloride results in increased abundance of the compound] which results in decreased expression of SAP130 mRNA (PMID 35301059)
- [the compound Chloride results in increased abundance of the compound] which results in decreased expression of SAR1B mRNA (PMID 35301059)
- [the compound Chloride results in increased abundance of the compound] which results in increased expression of SART1 mRNA (PMID 35301059)
- [the compound Chloride results in increased abundance of the compound] which results in decreased expression of SASH3 mRNA (PMID 35301059)
- [the compound Chloride results in increased abundance of the compound] which results in decreased expression of SATB1 mRNA (PMID 35301059)
- [the compound Chloride results in increased abundance of the compound] which results in decreased expression of SATB2 mRNA (PMID 35301059)
- [the compound Chloride results in increased abundance of the compound] which results in increased expression of SAV1 mRNA (PMID 35301059)
- [the compound Chloride results in increased abundance of the compound] which results in increased expression of SCAF11 mRNA (PMID 35301059)
- [the compound Chloride results in increased abundance of the compound] which results in decreased expression of SCAF4 mRNA (PMID 35301059)
- [the compound Chloride results in increased abundance of the compound] which results in increased expression of SCAI mRNA (PMID 35301059)
- 2-bromopalmitate inhibits the reaction [[the compound Chloride results in increased abundance of the compound] which results in increased palmitoylation of SCAMP1 protein] (PMID 38195004)
- [the compound Chloride results in increased abundance of the compound] which results in increased palmitoylation of SCAMP1 protein (PMID 38195004)
- 2-bromopalmitate inhibits the reaction [[the compound Chloride results in increased abundance of the compound] which results in increased palmitoylation of SCAMP2 protein] (PMID 38195004)
- [the compound Chloride results in increased abundance of the compound] which results in increased palmitoylation of SCAMP2 protein (PMID 38195004)
- [the compound Chloride results in increased abundance of the compound] which results in increased expression of SCAMP5 mRNA (PMID 35301059)
- [the compound Chloride results in increased abundance of the compound] which results in increased expression of SCARB2 mRNA (PMID 35301059)
- [the compound Chloride results in increased abundance of the compound] which results in decreased expression of SCARF1 mRNA (PMID 35301059)
- [the compound Chloride results in increased abundance of the compound] which results in increased expression of SCCPDH mRNA (PMID 35301059)
- 2-bromopalmitate inhibits the reaction [[the compound Chloride results in increased abundance of the compound] which results in increased palmitoylation of SCN7A protein] (PMID 38195004)
- [the compound Chloride results in increased abundance of the compound] which results in increased palmitoylation of SCN7A protein (PMID 38195004)
- [the compound Chloride results in increased abundance of the compound] which results in decreased expression of SCTR mRNA (PMID 35301059)
- [the compound Chloride results in increased abundance of the compound] which results in increased expression of SCYL3 mRNA (PMID 35301059)
- [the compound Chloride results in increased abundance of the compound] inhibits the reaction [Colforsin results in increased expression of SDC1 mRNA] (PMID 35908931)
- [the compound Chloride results in increased abundance of the compound] which results in decreased expression of SDC1 mRNA (PMID 35908931)
- [the compound Chloride results in increased abundance of the compound] which results in increased expression of SDF2 mRNA (PMID 35301059)
- 2-bromopalmitate inhibits the reaction [[the compound Chloride results in increased abundance of the compound] which results in increased palmitoylation of SDHB protein] (PMID 38195004)
- [the compound Chloride results in increased abundance of the compound] which results in increased palmitoylation of SDHB protein (PMID 38195004)
- [the compound Chloride results in increased abundance of the compound] which results in increased expression of SDHD mRNA (PMID 35301059)
- [the compound Chloride results in increased abundance of the compound] which results in decreased expression of SEC14L5 mRNA (PMID 35301059)
- [the compound Chloride results in increased abundance of the compound] which results in decreased expression of SEC16A mRNA (PMID 35301059)
- [the compound Chloride results in increased abundance of the compound] which results in increased expression of SEC22B mRNA (PMID 35301059)
- 2-bromopalmitate inhibits the reaction [[the compound Chloride results in increased abundance of the compound] which results in increased palmitoylation of SEC24D protein] (PMID 38195004)
- [the compound Chloride results in increased abundance of the compound] which results in increased palmitoylation of SEC24D protein (PMID 38195004)
- [the compound Chloride results in increased abundance of the compound] which results in increased expression of SEC61A1 mRNA (PMID 35301059)
- [the compound Chloride results in increased abundance of the compound] which results in decreased expression of SEC61A2 mRNA (PMID 35301059)
- [the compound Chloride results in increased abundance of the compound] which results in increased expression of SEC61B mRNA (PMID 35301059)
- 2-bromopalmitate inhibits the reaction [[the compound Chloride results in increased abundance of the compound] which results in increased palmitoylation of SELENBP1 protein] (PMID 38195004)
- [the compound Chloride results in increased abundance of the compound] which results in increased expression of SELENBP1 mRNA (PMID 35301059)
- [the compound Chloride results in increased abundance of the compound] which results in increased palmitoylation of SELENBP1 protein (PMID 38195004)
- [the compound Chloride results in increased abundance of the compound] which results in increased expression of SELENOI mRNA (PMID 35301059)
- SELENOP protein binds to the compound (PMID 23896426)
- [the compound Chloride results in increased abundance of the compound] which results in decreased expression of SELPLG mRNA (PMID 35301059)
- [the compound Chloride results in increased abundance of the compound] which results in increased expression of SEMA3A mRNA (PMID 35301059)
- [the compound Chloride results in increased abundance of the compound] which results in decreased expression of SENP1 mRNA (PMID 35301059)
- [the compound Chloride results in increased abundance of the compound] which results in increased expression of SENP3-EIF4A1 mRNA (PMID 35301059)
- [the compound Chloride results in increased abundance of the compound] which results in increased expression of SEPSECS mRNA (PMID 35301059)
- [the compound Chloride results in increased abundance of the compound] which results in decreased expression of SEPTIN4 mRNA (PMID 35301059)
- 2-bromopalmitate inhibits the reaction [[the compound Chloride results in increased abundance of the compound] which results in increased palmitoylation of SERINC1 protein] (PMID 38195004)
- [the compound Chloride results in increased abundance of the compound] which results in increased palmitoylation of SERINC1 protein (PMID 38195004)
- [the compound Chloride results in increased abundance of the compound] which results in increased expression of SERP1 mRNA (PMID 35301059)
- [the compound analog co-treated with Selenium analog co-treated with zinc sulfide analog] results in increased expression of SERPINA1 mRNA (PMID 21481475)
- SERPINA1 protein binds to the compound (PMID 23896426)
- SERPINA3 protein binds to the compound (PMID 23896426)
- SERPINA4 protein binds to the compound (PMID 23896426)
- SERPINA5 protein binds to the compound (PMID 23896426)
- [the compound Chloride results in increased abundance of the compound] which results in decreased expression of SERPINB12 mRNA (PMID 35301059)
- [the compound Chloride results in increased abundance of the compound] which results in decreased expression of SERPINB3 mRNA (PMID 35301059)
- [the compound Chloride results in increased abundance of the compound] which results in increased expression of SERPINB8 mRNA (PMID 31738976)
- SERPIND1 protein binds to the compound (PMID 23896426)
- [the compound Chloride results in increased abundance of the compound] which results in decreased expression of SERPINE1 mRNA (PMID 29741670)
- [the compound Chloride results in increased abundance of the compound] which results in decreased expression of SERPINE3 mRNA (PMID 35301059)
- [the compound Chloride results in increased abundance of the compound] which results in decreased expression of SERPING1 mRNA (PMID 35301059)
- SERPING1 protein binds to the compound (PMID 23896426)
- [the compound Chloride results in increased abundance of the compound] which results in decreased expression of SERPINI1 mRNA (PMID 35301059)
- [the compound Chloride results in increased abundance of the compound] which results in increased expression of SERTAD1 mRNA (PMID 31738976)
- [the compound Chloride results in increased abundance of the compound] which results in increased expression of SESTD1 mRNA (PMID 35301059)
- [the compound Chloride results in increased abundance of the compound] which results in decreased expression of SETD1A mRNA (PMID 35301059)
- [the compound Chloride results in increased abundance of the compound] which results in decreased expression of SETD1B mRNA (PMID 35301059)
- [the compound Chloride results in increased abundance of the compound] which results in increased expression of SETD4 mRNA (PMID 35301059)
- [the compound Chloride results in increased abundance of the compound] which results in decreased expression of SETD5 mRNA (PMID 35301059)
- [the compound Chloride results in increased abundance of the compound] which results in decreased expression of SF3A1 mRNA (PMID 35301059)
- [the compound Chloride results in increased abundance of the compound] which results in decreased expression of SF3A2 mRNA (PMID 35301059)
- [the compound Chloride results in increased abundance of the compound] which results in decreased expression of SF3B4 mRNA (PMID 35301059)
- 2-bromopalmitate inhibits the reaction [[the compound Chloride results in increased abundance of the compound] which results in increased palmitoylation of SFT2D2 protein] (PMID 38195004)
- [the compound Chloride results in increased abundance of the compound] which results in increased palmitoylation of SFT2D2 protein (PMID 38195004)
- [the compound Chloride results in increased abundance of the compound] which results in decreased expression of SFTPB mRNA (PMID 35301059)
- [the compound Chloride results in increased abundance of the compound] which results in increased expression of SFXN4 mRNA (PMID 35301059)
- [the compound Chloride results in increased abundance of the compound] which results in decreased expression of SGIP1 mRNA (PMID 35301059)
- [the compound Chloride results in increased abundance of the compound] which results in increased expression of SGK3 mRNA (PMID 35301059)
- [the compound Chloride results in increased abundance of the compound] which results in decreased expression of SGMS2 mRNA (PMID 35301059)
- [the compound Chloride results in increased abundance of the compound] which results in increased expression of SGPP1 mRNA (PMID 35301059)
- [the compound Chloride results in increased abundance of the compound] which results in increased expression of SH3BGRL2 mRNA (PMID 35301059)
- [the compound Chloride results in increased abundance of the compound] which results in decreased expression of SH3BGRL3 mRNA (PMID 35301059)
- [the compound Chloride results in increased abundance of the compound] which results in decreased expression of SH3BP4 mRNA (PMID 35301059)
- [the compound Chloride results in increased abundance of the compound] which results in decreased expression of SH3KBP1 mRNA (PMID 35301059)
- [the compound Chloride results in increased abundance of the compound] which results in decreased expression of SH3RF1 mRNA (PMID 35301059)
- [the compound Chloride results in increased abundance of the compound] which results in increased expression of SHH protein (PMID 34373904)
- [the compound Chloride results in increased abundance of the compound] which results in decreased expression of SHISA5 mRNA (PMID 35301059)
- [the compound Chloride results in increased abundance of the compound] which results in decreased expression of SHLD1 mRNA (PMID 35301059)
- [the compound Chloride results in increased abundance of the compound] which results in increased expression of SHMT1 mRNA (PMID 35301059)
- [the compound Chloride results in increased abundance of the compound] which results in decreased expression of SHOC1 mRNA (PMID 35301059)
- [the compound Chloride results in increased abundance of the compound] which results in increased expression of SHOX mRNA (PMID 35301059)
- [the compound Chloride results in increased abundance of the compound] which results in increased expression of SIAH1 mRNA (PMID 35301059)
- 2-bromopalmitate inhibits the reaction [[the compound Chloride results in increased abundance of the compound] which results in increased palmitoylation of SIDT2 protein] (PMID 38195004)
- [the compound Chloride results in increased abundance of the compound] which results in increased palmitoylation of SIDT2 protein (PMID 38195004)
- [the compound Chloride results in increased abundance of the compound] which results in decreased expression of SIGLEC7 mRNA (PMID 35301059)
- [the compound Chloride results in increased abundance of the compound] which results in decreased expression of SIGMAR1 mRNA (PMID 35301059)
- [the compound Chloride results in increased abundance of the compound] which results in decreased expression of SIN3A mRNA (PMID 35301059)
- [the compound Chloride results in increased abundance of the compound] which results in decreased expression of SIPA1L3 mRNA (PMID 35301059)
- the compound results in decreased expression of and results in decreased activity of SIRT1 protein (PMID 25159133)
- luzindole inhibits the reaction [Melatonin inhibits the reaction [the compound results in decreased activity of SIRT1 protein]] (PMID 25159133)
- Melatonin inhibits the reaction [the compound results in decreased expression of and results in decreased activity of SIRT1 protein] (PMID 25159133)
- sirtinol inhibits the reaction [Melatonin inhibits the reaction [the compound results in decreased expression of and results in decreased activity of SIRT1 protein]] (PMID 25159133)
- [the compound Chloride results in increased abundance of the compound] which results in decreased expression of SKA2 mRNA (PMID 35301059)
- [the compound Chloride results in increased abundance of the compound] which results in decreased expression of SKA3 mRNA (PMID 35301059)
- 2-bromopalmitate inhibits the reaction [[the compound Chloride results in increased abundance of the compound] which results in increased palmitoylation of SKIC3 protein] (PMID 38195004)
- [the compound Chloride results in increased abundance of the compound] which results in increased expression of SKIC3 mRNA (PMID 35301059)
- [the compound Chloride results in increased abundance of the compound] which results in increased palmitoylation of SKIC3 protein (PMID 38195004)
- [the compound Chloride results in increased abundance of the compound] which results in decreased expression of SKOR1 mRNA (PMID 35301059)
- [the compound Chloride results in increased abundance of the compound] which results in decreased expression of SKOR2 mRNA (PMID 35301059)
- [the compound Chloride results in increased abundance of the compound] which results in increased expression of SLAIN1 mRNA (PMID 35301059)
- [the compound Chloride results in increased abundance of the compound] which results in decreased expression of SLAIN2 mRNA (PMID 35301059)
- [the compound Chloride results in increased abundance of the compound] which results in decreased expression of SLC11A2 mRNA (PMID 32645461)
- [the compound Chloride results in increased abundance of the compound] which results in decreased expression of SLC11A2 protein (PMID 32645461)
- [the compound Chloride results in increased abundance of the compound] which results in increased expression of SLC11A2 mRNA (PMID 35301059)
- SLC11A2 affects the transport of the compound (PMID 11439223)
- SLC11A2 protein affects the transport of the compound (PMID 33146651)
- SLC11A2 protein affects the uptake of the compound (PMID 28904291)
- SLC11A2 protein results in increased uptake of the compound (PMID 12388109)
- [the compound Chloride results in increased abundance of the compound] which results in increased expression of SLC12A8 mRNA (PMID 35301059)
- 3-methyladenine inhibits the reaction [[the compound Chloride results in increased abundance of the compound] which results in increased expression of SLC16A1 protein] (PMID 36336208)
- AZD3965 inhibits the reaction [[the compound Chloride results in increased abundance of the compound] which results in increased expression of SLC16A1 protein] (PMID 36336208)
- [the compound Chloride results in increased abundance of the compound] which results in increased expression of SLC16A1 mRNA (PMID 35301059)
- [the compound Chloride results in increased abundance of the compound] which results in increased expression of SLC16A1 protein (PMID 36336208)
- [Lactic Acid co-treated with Deoxyglucose] promotes the reaction [[the compound Chloride results in increased abundance of the compound] which results in increased expression of SLC16A1 protein] (PMID 36336208)
- [the compound Chloride results in increased abundance of the compound] which results in decreased expression of SLC16A12 mRNA (PMID 35301059)
- [the compound Chloride results in increased abundance of the compound] which results in increased expression of SLC16A3 mRNA (PMID 35301059)
- [the compound Chloride results in increased abundance of the compound] which results in decreased expression of SLC16A9 mRNA (PMID 35301059)
- 2-bromopalmitate inhibits the reaction [[the compound Chloride results in increased abundance of the compound] which results in increased palmitoylation of SLC17A5 protein] (PMID 38195004)
- [the compound Chloride results in increased abundance of the compound] which results in increased palmitoylation of SLC17A5 protein (PMID 38195004)
- [the compound Chloride results in increased abundance of the compound] which results in decreased expression of SLC17A6 mRNA (PMID 35301059)
- [the compound Chloride results in increased abundance of the compound] which results in increased expression of SLC1A2 mRNA (PMID 35301059)
- 2-bromopalmitate inhibits the reaction [[the compound Chloride results in increased abundance of the compound] which results in increased palmitoylation of SLC1A5 protein] (PMID 38195004)
- [the compound Chloride results in increased abundance of the compound] which results in increased palmitoylation of SLC1A5 protein (PMID 38195004)
- [the compound Chloride results in increased abundance of the compound] which results in increased expression of SLC22A3 mRNA (PMID 35301059)
- Dithioerythritol inhibits the reaction [the compound results in decreased activity of SLC22A4 protein] (PMID 25490951)
- [the compound Chloride results in increased abundance of the compound] which results in increased expression of SLC22A5 mRNA (PMID 35301059)
- [the compound Chloride results in increased abundance of the compound] which results in decreased expression of SLC22A7 mRNA (PMID 35301059)
- [the compound Chloride results in increased abundance of the compound] which results in decreased expression of SLC23A3 mRNA (PMID 35301059)
- [the compound Chloride results in increased abundance of the compound] which results in decreased expression of SLC24A5 mRNA (PMID 35301059)
- [the compound Chloride results in increased abundance of the compound] which results in increased expression of SLC25A1 mRNA (PMID 35301059)

Compound: Cadmium (MeSH D002104)
